Polypeptide chain elongation in Ruegeria sp. (strain TM1040) (Silicibacter sp.)

Class: Protein biosynthesis

Member: Elongation factor P, gene efp (TM1040_1987), UniProt Q1GF47
  Location: Cytoplasm
  Function: Involved in peptide bond synthesis. Stimulates efficient translation and peptide-bond synthesis on native or reconstituted 70S ribosomes in vitro. Probably functions indirectly by altering the affinity of the ribosome for aminoacyl-tRNA, thus increasing their reactivity as acceptors for peptidyl transferase.
  Evidence for the pathway: by sequence model
